Equation: UDP-N-acetyl-alpha-D-glucosamine = UDP-N-acetyl-alpha-D-galactosamine
Left side:
- UDP-N-acetyl-alpha-D-glucosamine [UDP-N-acetyl-α-D-glucosamine(2−)]: CHEBI:57705; formula C17H25N3O17P2, charge -2; SMILES CC(=O)N[C@H]1[C@@H](OP(=O)([O-])OP(=O)([O-])OC[C@H]2O[C@@H](n3ccc(=O)[nH]c3=O)[C@H](O)[C@@H]2O)O[C@H](CO)[C@@H](O)[C@@H]1O
Right side:
- UDP-N-acetyl-alpha-D-galactosamine [UDP-N-acetyl-α-D-galactosamine(2−)]: CHEBI:67138; formula C17H25N3O17P2, charge -2; SMILES CC(=O)N[C@H]1[C@@H](OP(=O)([O-])OP(=O)([O-])OC[C@H]2O[C@@H](n3ccc(=O)[nH]c3=O)[C@H](O)[C@@H]2O)O[C@H](CO)[C@H](O)[C@@H]1O
Reaction SMILES (left to right): CC(=O)N[C@H]1[C@@H](OP(=O)([O-])OP(=O)([O-])OC[C@H]2O[C@@H](N3C=CC(=O)NC3=O)[C@H](O)[C@@H]2O)O[C@H](CO)[C@@H](O)[C@@H]1O>>CC(=O)N[C@H]1[C@@H](OP(=O)([O-])OP(=O)([O-])OC[C@H]2O[C@@H](N3C=CC(=O)NC3=O)[C@H](O)[C@@H]2O)O[C@H](CO)[C@H](O)[C@@H]1O
Status: approved, chemically balanced.

Enzymes curated in Swiss-Prot (12 proteins, 12 organisms):
- Bacillus subtilis (strain 168): galE (P55180; experimental; PMID:14597172, PMID:1906927)
- Drosophila melanogaster (Fruit fly): Gale (Q9W0P5; experimental; PMID:22654673)
- Homo sapiens (Human): GALE (Q14376; experimental; PMID:22654673)
- Plesiomonas shigelloides (Aeromonas shigelloides): wbgU (Q7BJX9; experimental; PMID:12484781, PMID:21810411)
- Pseudomonas aeruginosa: wbpP (Q8KN66; experimental; PMID:10747995, PMID:15016816, PMID:15752069)
- Salmonella typhi: wcdB (Q04973; experimental; PMID:16800641)
- Bos taurus (Bovine): GALE (Q3T105; by similarity)
- Caenorhabditis elegans: gale-1 (Q564Q1; curator inference; PMID:25298520)
- Dictyostelium discoideum (Social amoeba): galE (Q553X7; by similarity)
- Mus musculus (Mouse): Gale (Q8R059; by similarity)
- Pongo abelii (Sumatran orangutan) (Pongo pygmaeus abelii): GALE (Q5R8D0; by similarity)
- Rattus norvegicus (Rat): Gale (P18645; by similarity)

Literature: PMID:22654673, PMID:21810411, PMID:12484781

Enzyme classification: EC 5.1.3.7, UDP-N-acetylglucosamine 4-epimerase
Gene Ontology function: GO:0003974 UDP-N-acetylglucosamine 4-epimerase activity
Cross-references: KEGG R00418; MetaCyc UDP-N-ACETYLGLUCOSAMINE-4-EPIMERASE-RXN
Rhea entry RHEA:20517.
